Category: Solute carrier family 23
Organism: Homo sapiens
Source: HGNC, mainclass

Members (3):
- SLC23A1, SLC23A2, SLC23A3